RHEA:29011: 2-oxoglutarate(in) + H(+)(in) = 2-oxoglutarate(out) + H(+)(out)

Left side:
- 2-oxoglutarate [2-oxoglutarate(2−)] (inside): CHEBI:16810; formula C5H4O5, charge -2; SMILES O=C([O-])CCC(=O)C(=O)[O-]
- H(+) [hydron] (inside): CHEBI:15378; formula H, charge 1; SMILES [H+]
Right side:
- 2-oxoglutarate [2-oxoglutarate(2−)] (outside): CHEBI:16810; formula C5H4O5, charge -2; SMILES O=C([O-])CCC(=O)C(=O)[O-]
- H(+) [hydron] (outside): CHEBI:15378; formula H, charge 1; SMILES [H+]
Reaction SMILES (left to right): O=C([O-])CCC(=O)C(=O)[O-].[H+]>>O=C([O-])CCC(=O)C(=O)[O-].[H+]
Status: approved, transport across a membrane, chemically balanced.
Cross-references: EcoCyc TRANS-RXN-23; MetaCyc TRANS-RXN-23

Literature: PMID:1556144, PMID:2053984
